Pathway figure: Model showing the possible pathways of neuropeptide Y-induced neuroprotective effects in Alzheimer's disease
Paper: Neuropeptides Exert Neuroprotective Effects in Alzheimer's Disease. Xin-Yi Chen, et al. Front Mol Neurosci. 2018;11:493. PMC6336706, Figure 4
Possible Homo sapiens genes, matched automatically to the figure's text: NPY, NGF, BDNF

Caption: A model showing the possible pathways of neuropeptide Y-induced neuroprotective effects in Alzheimer's disease. Neuropeptide Y inhibits Aβ-induced lipid peroxidation and prevents intracellular oxidative stress. Activation of PI3K-XBP1 pathway may also be involved in neuropeptide Y-induced neuroprotection against endoplasmic reticulum stress. Moreover, both NGF and BDNF are involved in neuropeptide Y-induced neuroprotective effects. In addition, NEP cleaves neuropeptide Y into C-terminal fragments, which protect against the neurodegenerative pathology in Alzheimer's disease. NPY, neuropeptide Y; NPYR, neuropeptide Y receptors; NEP, neutral endopeptidase; ER, endoplasmic reticulum; BDNF, brain-derived neurotrophic factor; NGF, nerve growth factor. The internal and external circles represent the inner and outer leaflets of the cellular membrane.
